# gap junction
Organism: Homo sapiens
Source: GO Intercell, mainclass

Members (30):
1. CALB2, CCN3, DBN1, DSC1, GJA1, GJA10, GJA3, GJA4, GJA5, GJA8, GJA9, GJB1, GJB2, GJB3, GJB4, GJB5, GJB6, GJB7, GJC1, GJC2, GJC3, GJD2, GJD3, GJD4, GJE1, PANX1, PANX3, SGSM3, SPECC1L, TJP1